Reaction: ATP + ARCB-MONOMER = ADP + PHOSPHO-ARCB-HIS
Not balanced or not checked.
Compounds:
- ATP (MNXM3; chebi:30616), C10H12N5O13P3, charge -4, SMILES NC1=NC=NC2=C1N=CN2[C@@H]1O[C@H](COP(=O)([O-])OP(=O)([O-])OP(=O)([O-])[O-])[C@@H](O)[C@H]1O
- ARCB-MONOMER (MNXM491569; seedM:cpd28691)
- ADP (MNXM40333; chebi:456216), C10H12N5O10P2, charge -3, SMILES NC1=NC=NC2=C1N=CN2[C@@H]1O[C@H](COP(=O)([O-])OP(=O)([O-])[O-])[C@@H](O)[C@H]1O
- PHOSPHO-ARCB-HIS (MNXM680508; seedM:cpd29485)

The same reaction in each source database:
- ModelSEED: ATP + ARCB-MONOMER = ADP + PHOSPHO-ARCB-HIS

Names: ARCB-RXN.c

Source identifiers: ModelSEED rxn27712
MetaNetX MNXR178108
